One subsystem of yeast-GEM, a genome-scale metabolic model of Saccharomyces cerevisiae S288C, version 9.1.1: 46 reactions and 15 genes.

- acetyl-CoA + ATP + bicarbonate → ADP + H+ + malonyl-CoA + phosphate in the mitochondrion. acetyl-Coa carboxylase (EC 6.3.4.14, 6.4.1.2), encoded by HFA1 [YMR207C]. PMID 14761959.
- H+ + malonyl-CoA + ACP1 ⇌ carboxyacetyl-ACP + CoA in the mitochondrion. malonyl-CoA-ACP transacylase (EC 2.3.1.39), encoded by ACP1 [YKL192C] and MCT1 [YOR221C]. PMID 15387819.
- acetyl-ACP + carboxyacetyl-ACP → CO2 + ACP1 + acetoacetyl-ACP in the mitochondrion. B-ketoacyl-ACP synthase (acetoacetyl-ACP) (EC 2.3.1.41), encoded by CEM1 [YER061C] and ACP1 [YKL192C]. PMID 8412701.
- acetyl-CoA + ACP1 ⇌ acetyl-ACP + CoA in the mitochondrion. acetyl-CoA ACP transacylase, encoded by ACP1 [YKL192C]. PMID 15387819.
- H+ + NADPH + acetoacetyl-ACP → NADP(+) + 3-hydroxybutanoyl-ACP in the mitochondrion. 3-oxoacyl-ACP reductase (3-hydroxybutanoyl-ACP) (EC 1.1.1.100), encoded by OAR1 [YKL055C]. PMID 9388293.
- 3-hydroxybutanoyl-ACP ⇌ H2O + trans-but-2-enoyl-ACP in the mitochondrion. 3-hydroxyacyl-thioester dehydratase (trans-but-2-enoyl-ACP) (EC 4.2.1.-), encoded by HTD2 [YHR067W]. PMID 15387819.
- carboxyacetyl-ACP + butanoyl-ACP → CO2 + ACP1 + 3-oxo-hexanoyl-ACP in the mitochondrion. B-ketoacyl-ACP synthase (3-oxo-hexanoyl-ACP) (EC 2.3.1.41), encoded by CEM1 [YER061C] and ACP1 [YKL192C]. PMID 8412701.
- H+ + NADPH + 3-oxo-hexanoyl-ACP → NADP(+) + 3-hydroxyhexanoyl-ACP in the mitochondrion. 3-oxoacyl-ACP reductase (3-hydroxyhexanoyl-ACP) (EC 1.1.1.100), encoded by OAR1 [YKL055C]. PMID 9388293.
- 3-hydroxyhexanoyl-ACP ⇌ H2O + trans-hex-2-enoyl-ACP in the mitochondrion. 3-hydroxyacyl-thioester dehydratase (trans-hex-2-enoyl-ACP) (EC 4.2.1.-), encoded by HTD2 [YHR067W]. PMID 15387819.
- carboxyacetyl-ACP + hexanoyl-ACP → CO2 + ACP1 + 3-oxo-octanoyl-ACP in the mitochondrion. B-ketoacyl-ACP synthase (3-oxo-octanoyl-ACP) (EC 2.3.1.41), encoded by CEM1 [YER061C] and ACP1 [YKL192C]. PMID 8412701.
- H+ + NADPH + 3-oxo-octanoyl-ACP → NADP(+) + 3-hydroxyoctanoyl-ACP in the mitochondrion. 3-oxoacyl-ACP reductase (3-hydroxyoctanoyl-ACP) (EC 1.1.1.100), encoded by OAR1 [YKL055C]. PMID 9388293. MetaNetX ID curated (PR #220)
- 3-hydroxyoctanoyl-ACP ⇌ H2O + trans-oct-2-enoyl-ACP in the mitochondrion. 3-hydroxyacyl-thioester dehydratase (trans-oct-2-enoyl-ACP) (EC 4.2.1.-), encoded by HTD2 [YHR067W]. PMID 15387819. MetaNetX ID curated (PR #220)
- acetyl-CoA + ATP + bicarbonate → ADP + H+ + malonyl-CoA + phosphate in the cytoplasm. acetyl-CoA carboxylase, reaction (EC 6.3.4.14), encoded by BPL1 [YDL141W] and ACC1 [YNR016C].
- acetyl-CoA + 21 H+ + 7 malonyl-CoA + 14 NADPH → 7 CO2 + 7 CoA + 7 H2O + 14 NADP(+) + palmitoyl-CoA in the cytoplasm. fatty-acyl-CoA synthase (n-C16:0CoA) (EC 2.3.1.86), encoded by FAS1 [YKL182W] and FAS2 [YPL231W]. PMID 22345606.
- acetyl-CoA + 24 H+ + 8 malonyl-CoA + 16 NADPH → 8 CO2 + 8 CoA + 8 H2O + 16 NADP(+) + stearoyl-CoA in the cytoplasm. fatty-acyl-CoA synthase (n-C18:0CoA) (EC 2.3.1.86), encoded by FAS1 [YKL182W] and FAS2 [YPL231W]. PMID 22345606.
- ATP + CoA + decanoate ⇌ AMP + decanoyl-CoA + diphosphate in the peroxisome. fatty-acid--CoA ligase (decanoate) (EC 6.2.1.3), encoded by FAA2 [YER015W].
- ATP + CoA + laurate ⇌ AMP + diphosphate + lauroyl-CoA in the peroxisome. fatty-acid--CoA ligase (dodecanoate) (EC 6.2.1.3), encoded by FAA2 [YER015W].
- ATP + CoA + palmitate ⇌ AMP + diphosphate + palmitoyl-CoA in the peroxisome. fatty-acid--CoA ligase (hexadecanoate) (EC 6.2.1.3), encoded by FAA2 [YER015W].
- ATP + CoA + octanoate ⇌ AMP + diphosphate + octanoyl-CoA in the peroxisome. fatty-acid--CoA ligase (octanoate) (EC 6.2.1.3), encoded by FAA2 [YER015W].
- ATP + CoA + myristate ⇌ AMP + diphosphate + myristoyl-CoA in the peroxisome. fatty-acid--CoA ligase (tetradecanoate) (EC 6.2.1.3), encoded by FAA2 [YER015W].
- CoA + ATP + laurate ⇌ lauroyl-CoA + AMP + diphosphate in the endoplasmic reticulum membrane. fatty-acid--CoA ligase (dodecanoate), ER membrane (EC 6.2.1.3), encoded by FAA1 [YOR317W]. PMID 22345606.
- CoA + ATP + myristate ⇌ myristoyl-CoA + AMP + diphosphate in the endoplasmic reticulum membrane. fatty-acid--CoA ligase (tetradecanoate), ER membrane (EC 6.2.1.3), encoded by FAA4 [YMR246W] or FAA1 [YOR317W]. PMID 22345606.
- CoA + ATP + palmitate ⇌ palmitoyl-CoA + AMP + diphosphate in the endoplasmic reticulum membrane. fatty-acid--CoA ligase (hexadecanoate), ER membrane (EC 6.2.1.3), encoded by FAA4 [YMR246W] or FAA1 [YOR317W]. PMID 22345606.
- CoA + ATP + palmitoleate ⇌ palmitoleoyl-CoA(4-) + AMP + diphosphate in the endoplasmic reticulum membrane. fatty-acid--CoA ligase (hexadecenoate), ER membrane (EC 6.2.1.3), encoded by FAA4 [YMR246W] or FAA1 [YOR317W]. PMID 22345606.
- CoA + ATP + stearate ⇌ stearoyl-CoA + AMP + diphosphate in the endoplasmic reticulum membrane. fatty-acid--CoA ligase (octadecanoate), ER membrane (EC 6.2.1.3), encoded by FAA4 [YMR246W] or FAA1 [YOR317W]. PMID 22345606.
- CoA + ATP + oleate ⇌ oleoyl-CoA + AMP + diphosphate in the endoplasmic reticulum membrane. fatty-acid--CoA ligase (octadecenoate), ER membrane (EC 6.2.1.3), encoded by FAA4 [YMR246W] or FAA1 [YOR317W]. PMID 22345606.
- CoA + ATP + laurate ⇌ diphosphate + AMP + lauroyl-CoA in the lipid particle. fatty-acid--CoA ligase (dodecanoate), lipid particle (EC 6.2.1.3), encoded by FAA1 [YOR317W]. PMID 22345606.
- CoA + ATP + myristate ⇌ diphosphate + AMP + myristoyl-CoA in the lipid particle. fatty-acid--CoA ligase (tetradecanoate), lipid particle (EC 6.2.1.3), encoded by FAA4 [YMR246W] or FAA1 [YOR317W]. PMID 22345606.
- CoA + ATP + palmitate ⇌ diphosphate + AMP + palmitoyl-CoA in the lipid particle. fatty-acid--CoA ligase (hexadecanoate), lipid particle (EC 6.2.1.3), encoded by FAA4 [YMR246W] or FAA1 [YOR317W]. PMID 22345606.
- CoA + ATP + palmitoleate ⇌ diphosphate + AMP + palmitoleoyl-CoA(4-) in the lipid particle. fatty-acid--CoA ligase (hexadecenoate), lipid particle (EC 6.2.1.3), encoded by FAA4 [YMR246W] or FAA1 [YOR317W]. PMID 22345606.
- CoA + ATP + stearate ⇌ diphosphate + AMP + stearoyl-CoA in the lipid particle. fatty-acid--CoA ligase (octadecanoate), lipid particle (EC 6.2.1.3), encoded by FAA4 [YMR246W] or FAA1 [YOR317W]. PMID 22345606.
- CoA + ATP + oleate ⇌ diphosphate + AMP + oleoyl-CoA in the lipid particle. fatty-acid--CoA ligase (octadecenoate), lipid particle (EC 6.2.1.3), encoded by FAA4 [YMR246W] or FAA1 [YOR317W]. PMID 22345606.
- ATP + CoA + palmitoleate ⇌ AMP + diphosphate + palmitoleoyl-CoA(4-) in the peroxisome. fatty-acid--CoA ligase (hexadecenoate), peroxisome (EC 6.2.1.3), encoded by FAA2 [YER015W]. PMID 22345606.
- ATP + CoA + stearate ⇌ AMP + diphosphate + stearoyl-CoA in the peroxisome. fatty-acid--CoA ligase (octadecanoate), peroxisome (EC 6.2.1.3), encoded by FAA2 [YER015W]. PMID 22345606.
- ATP + CoA + oleate ⇌ AMP + diphosphate + oleoyl-CoA in the peroxisome. fatty-acid--CoA ligase (octadecenoate), peroxisome (EC 6.2.1.3), encoded by FAA2 [YER015W]. PMID 22345606.
- ATP + CoA + arachidate ⇌ AMP + diphosphate + icosanoyl-CoA in the cell envelope. fatty-acid--CoA ligase (arachidate), cell envelope (EC 6.2.1.3), encoded by FAA3 [YIL009W]. PMID 22345606.
- ATP + CoA + behenate ⇌ AMP + diphosphate + docosanoyl-CoA in the cell envelope. fatty-acid--CoA ligase (behenate), cell envelope (EC 6.2.1.3), encoded by FAA3 [YIL009W]. PMID 22345606.
- ATP + CoA + lignoceric acid ⇌ AMP + diphosphate + tetracosanoyl-CoA in the cell envelope. fatty-acid--CoA ligase (lignoceric acid), cell envelope (EC 6.2.1.3), encoded by FAA3 [YIL009W]. PMID 22345606.
- ATP + CoA + cerotic acid ⇌ AMP + diphosphate + hexacosanoyl-CoA in the cell envelope. fatty-acid--CoA ligase (cerotic acid), cell envelope (EC 6.2.1.3), encoded by FAA3 [YIL009W]. PMID 22345606.
- CoA + ATP + behenate ⇌ docosanoyl-CoA + AMP + diphosphate in the endoplasmic reticulum membrane. fatty-acid--CoA ligase (behenate), ER membrane, encoded by FAT1 [YBR041W]. PMID 22345606.
- CoA + ATP + lignoceric acid ⇌ tetracosanoyl-CoA + AMP + diphosphate in the endoplasmic reticulum membrane. fatty-acid--CoA ligase (lignoceric acid), ER membrane, encoded by FAT1 [YBR041W]. PMID 22345606.
- CoA + ATP + cerotic acid ⇌ hexacosanoyl-CoA + AMP + diphosphate in the endoplasmic reticulum membrane. fatty-acid--CoA ligase (cerotic acid), ER membrane, encoded by FAT1 [YBR041W]. PMID 22345606.
- CoA + ATP + behenate ⇌ diphosphate + AMP + docosanoyl-CoA in the lipid particle. fatty-acid--CoA ligase (behenate), lipid particle, encoded by FAT1 [YBR041W]. PMID 22345606.
- CoA + ATP + lignoceric acid ⇌ diphosphate + AMP + tetracosanoyl-CoA in the lipid particle. fatty-acid--CoA ligase (lignoceric acid), lipid particle, encoded by FAT1 [YBR041W]. PMID 22345606.
- CoA + ATP + cerotic acid ⇌ diphosphate + AMP + hexacosanoyl-CoA in the lipid particle. fatty-acid--CoA ligase (cerotic acid), lipid particle, encoded by FAT1 [YBR041W]. PMID 22345606.
- ATP + CoA + (9Z,12Z)-octadecadienoate → AMP + diphosphate + trans-2,cis-9-octadecadienoyl-CoA in the cytoplasm. long-chain-fatty-acid---CoA ligase (EC 6.2.1.3), encoded by FAA1 [YOR317W] or FAA2 [YER015W] or FAA4 [YMR246W] or FAA3 [YIL009W]. metabolites observed in metabolomics data (PR #156)

Subsystem: Fatty acid biosynthesis